CCNL1: innate immunity interactions
Curated in InnateDB. Organism: Homo sapiens.

- APP interacts with CCNL1 (physical association). protein array, PMID 21832049
- CDK11A interacts with CCNL1 (physical association). affinity chromatography technology, PMID 11683997; affinity chromatography technology, PMID 14623875; anti tag coimmunoprecipitation, epithelial cell, embryonic kidney cell line, PMID 22988298
- ISG15 physically interacts with CCNL1 (physical interaction). coimmunoprecipitation, epithelial cell, cervical cancer cell line, PMID 16009940